Level of organisation: Cellular
Upstream events: Epigenetic modification process
Downstream events: Increase, Hyperplasia (glandular epithelial cells of endometrium)
Taxa (evidence): all species
Life stages: All life stages

Name: Expression of factors ruling proliferation, modified
Key event 2153, AOP-Wiki

Part of:
- Activation of uterine estrogen receptor-alfa leading to endometrial adenocarcinoma, via epigenetic modulation (AOP 503, as key event)

How it works:
Cell growth, division and proliferation are influenced by the action of external signals like peptide growth factors or hormones that bind and subsequently activate specific receptors. The activated receptors transmit the signal directly or indirectly, activating other substrates, to the cell nucleus. Thus, the signals are converted into programmed responses of the cell, consisting of specific modification of gene expression (Vogt, 1993).
Proto-oncogenes have different functions, but they are all involved at different levels of signaling pathways that drive proliferation (Cline, 1987). Pro-growth proto-oncogenes might code for several proteins such as growth-factors, growth factor receptors transcription factors, signal transducers or cell cycle proteins (Cline, 1987; Robbins and Cotran, 2014). The expression of pro-growth proto-oncogenes are strictly controlled in normal cell; a disturbance of these controls may convert proto-oncogenes to oncogenes which are their constitutively activated form. Oncogenes encode oncoproteins that alter cell growth properties providing self-sufficiency in cell growth ultimately leading to oncogenic transformation (Torry & Cooper, 1991; Vogt, 1993). Proto-oncogenes that may promote cell growth when altered are the ones coding for tyrosine kinases and downstream signaling components such as RAS (Rat Sarcoma Virus), which is immediately recruited after the activation of the tyrosine kinase receptor, the downstream MAPK (mitogen-associated protein kinase) pathway and PI3K (phosphatidylinositol-3-kinase)/AKT (Protein Kinase B) pathway (Robbins and Cotran, 2014).
Growth factors: cells normally require stimulation by growth factors to proliferate. Soluble growth factors are produced by one cell type and act on a neighboring cell through a paracrine action to stimulate proliferation (Aaronson, 1991). Some cancer cells gain the ability to synthesize the same growth factor to which they are responsive, generating an autocrine loop (Shvartsman et al., 2002; Robbins and Cotran 2015). Growth factors promote entry of cells into the cell cycle, relieve blocks on cell cycle progression, prevents apoptosis, enhance the synthesis of all components are required to the formation of a new cell (Robbins and Cotran, 2014).
Transcription factors: all signal transduction pathways converge on the nucleus, where the expression of target genes involved in cell progression and mitotic cycle is activated; the consequence of altered mitogenic signaling pathways is deregulated and continuous stimulation of nuclear transcription factors that cause continue unopposed cell growth and proliferation (Baghwat & Vakoc, 2015). Hence, growth autonomy may happen because of mutations affecting the transcription factors that regulate the expression of pro-growth genes and cyclins (Robbins and Cotran, 2014).
Cyclins and Cyclin-Dependent Kinases: growth factors transduce signals that stimulate the correct progression of cells through the several phases of cell cycle which is the process by which cells replicate their DNA in preparation for cell division (Barnum & O’Connel, 2014; Wang, 2021). Progression of cells through the cell cycle is regulated by cyclin dependent kinases (CDK), which are activated by the binding to cyclins which called are called in this way due to the cyclic nature of their production and degradation. The CDK-cyclin complexes phosphorylate specific target proteins that lead cells forward through the cell cycle. There are also CDK inhibitors which role is silencing CDKs and exerting negative control over the cell cycle; the expression of these inhibitors is downregulated by several mitogenic signaling pathways, promoting the progression of the cell cycle (Barnum & O’Connel, 2014; Wang, 2021). There are two main cell cycle checkpoints one at G1 (growth phase)/S (DNA synthesis phase) transition and the other at the G2(cell growth phase)/M (mitotic phase) transition. Both cell cycle check points are tightly regulated by a balance of growth promoting and growth suppressing factors, as well as sensors of DNA damage; when activated, the DNA damage sensors cause the arrest of cell cycle progression and if the damage cannot be repaired, apoptosis is initiated. Defects in these checkpoints may lead to cancer development and progression (Shackelford et al., 1999; Robbins and Cotran, 2014).

How it is measured or detected:
Gene expression
Gene expression is directly determined by quantitating mRNA levels of the genes of interest through several established methods such as: (quantitative) real time reverse transcription polymerase chain reaction (q)RT-PCR), microarray expression profiling, whole transcriptome RNA sequencing. These two last methods allow the simultaneous quantitation of many different transcripts.
In situ hybridization localize specific RNA sequences in cells/tissues by means of complementary binding of a nucleotide probe to a specific sequence of RNA. The probes can be labeled with fluorescent- or antigen-labeled bases.
Luciferase Reporter Gene
The chemiluminescent reaction catalysed by luciferase is one of the most sensitive analytical tools for measuring gene expression identified. Because of the nature of the luciferase protein, its activity is directly measurable in in vitro translation, and in eukaryotic and prokaryotic transfection systems.
Protein expression
Protein expression can be measured in cells/tissue lysate as well as in situ. Most common methods are immunohistochemistry (in situ), western blot analysis and enzyme-linked immunosorbent assays (ELISA)

Taxonomic applicability:
All living systems, physiology and pathology.

References:
Aaronson S. A. (1991). Growth factors and cancer. Science (New York, N.Y.), 254(5035), 1146–1153. https://doi.org/10.1126/science.1659742
Barnum, K. J., & O'Connell, M. J. (2014). Cell cycle regulation by checkpoints. Methods in molecular biology (Clifton, N.J.), 1170, 29–40. https://doi.org/10.1007/978-1-4939-0888-2_2
Bhagwat, A. S., & Vakoc, C. R. (2015). Targeting Transcription Factors in Cancer. Trends in cancer, 1(1), 53–65. https://doi.org/10.1016/j.trecan.2015.07.001
Cline M. J. (1987). The role of proto-oncogenes in human cancer: implications for diagnosis and treatment. International journal of radiation oncology, biology, physics, 13(9), 1297–1301. https://doi.org/10.1016/0360-3016(87)90219-7
Shackelford, R. E., Kaufmann, W. K., & Paules, R. S. (1999). Cell cycle control, checkpoint mechanisms, and genotoxic stress. Environmental health perspectives, 107 Suppl 1(Suppl 1), 5–24. https://doi.org/10.1289/ehp.99107s15
Shvartsman, S. Y., Hagan, M. P., Yacoub, A., Dent, P., Wiley, H. S., & Lauffenburger, D. A. (2002). Autocrine loops with positive feedback enable context-dependent cell signaling. American journal of physiology. Cell physiology, 282(3), C545–C559. https://doi.org/10.1152/ajpcell.00260.2001
Torry, D. S., & Cooper, G. M. (1991). Proto-oncogenes in development and cancer. American journal of reproductive immunology (New York, N.Y. : 1989), 25(3), 129–132. https://doi.org/10.1111/j.1600-0897.1991.tb01080.x
Vogt P. K. (1993). Cancer genes. The Western journal of medicine, 158(3), 273–278.
Wang Z. (2021). Regulation of Cell Cycle Progression by Growth Factor-Induced Cell Signaling. Cells, 10(12), 3327. https://doi.org/10.3390/cells10123327
Robbins and Cotran Pathologic Basis of Disease. 9th ed. Kumar V., Abbas A.K., Aster J.C., editors. Elsevier/Saunders; 2015. Neoplasia; pp. 284-29